Pathway: tRNA-queuosine biosynthesis
Organism: Prochlorococcus marinus (strain AS9601)

Class: tRNA modification

Member: S-adenosylmethionine:tRNA ribosyltransferase-isomerase, gene queA (A9601_04561), UniProt A2BPN3, EC 2.4.99.17
  7-aminomethyl-7-carbaguanosine(34) in tRNA + S-adenosyl-L-methionine = epoxyqueuosine(34) in tRNA + adenine + L-methionine + 2 H(+) [RHEA:32155]
  Location: Cytoplasm
  Evidence for the pathway: by sequence model
Member: NADPH-dependent 7-cyano-7-deazaguanine reductase, gene queF (A9601_16631), UniProt A2BT35, EC 1.7.1.13
  7-aminomethyl-7-carbaguanine + 2 NADP(+) = 7-cyano-7-carbaguanine + 2 NADPH + 3 H(+) [RHEA:13409]
  Location: Cytoplasm
  Function: Catalyzes the NADPH-dependent reduction of 7-cyano-7-deazaguanine (preQ0) to 7-aminomethyl-7-deazaguanine (preQ1).
  Evidence for the pathway: by sequence model
Member: Queuine tRNA-ribosyltransferase, gene tgt (A9601_02931), UniProt A2BP70, EC 2.4.2.29
  7-aminomethyl-7-carbaguanine + guanosine(34) in tRNA = 7-aminomethyl-7-carbaguanosine(34) in tRNA + guanine [RHEA:24104]
  Cofactors: Zn(2+)
  Evidence for the pathway: by sequence model
